Reaction: CPD-1981 = (2R,3S)-catechin + afzelechin
Not balanced or not checked.

The same reaction in each source database:
- ModelSEED: Cianidanol + Afzelechin = CPD-1981

Names: RXN-1485; reac_669

Source identifiers: ModelSEED rxn30795
MetaNetX MNXR179419
